# benzoate:CoA ligase (AMP-forming)
KEGG reaction R01422

[Equation]
ATP + Benzoate + CoA <=> AMP + Diphosphate + Benzoyl-CoA

[Compounds]
- ATP (C00002, C10H16N5O13P3)
- CoA (C00010, C21H36N7O16P3S)
- Diphosphate (C00013, H4P2O7)
- AMP (C00020, C10H14N5O7P)
- Benzoate (C00180, C7H6O2)
- Benzoyl-CoA (C00512, C28H40N7O17P3S)

[Substrate-product pairs]
- CoA / Benzoyl-CoA (RC00004)
- Benzoate / Benzoyl-CoA (RC00174)

[Pathways]
- Benzoate degradation (map00362)
- Aminobenzoate degradation (map00627)
- Metabolic pathways (map01100)
- Microbial metabolism in diverse environments (map01120)

[Enzymes]
- benzoate---CoA ligase (EC 6.2.1.25)

[Orthologs]
- 4-hydroxybenzoate-CoA ligase (hbaA, K04105)
- benzoate-CoA ligase (badA, K04110)

[Cross-references]
- RHEA: 10135
